HrsM regulon
Desulfovibrio vulgaris str. Miyazaki F, RegPrecise 3

Regulator family: LysR
Regulator locus tag: DvMF_0108
Regulog: HrsM - Desulfovibrionales
Regulator type: Transcription factor
Size: 4 genes in 2 operons
Method: comparative genomics reconstruction; positions are relative to the first gene's start codon

Regulated operons:
Operon hysB-hysA
  Site: AATCACTTTTTTCTATC at -152 (score 4.8)
  hysB (DvMF_0274): periplasmic [NiFeSe] hydrogenase, small subunit
  hysA (DvMF_0273): periplasmic [NiFeSe] hydrogenase, large subunit, selenocysteine-containing
Operon hrsM-selD
  Site: TATCGTTTCCATCAATA at -29 (score 4.5)
  hrsM (DvMF_0108): transcriptional regulator, LysR family
  selD (DvMF_0107): Selenide,water dikinase (EC 2.7.9.3); selenocysteine-containing
